EC 4.2.99.22: tuliposide A-converting enzyme (BRENDA)
Reaction: 6-tuliposide A = tulipalin A + D-glucose
Class: Lyases > Carbon-oxygen lyases > Other carbon-oxygen lyases
Synonyms: 6-O-(4'-hydroxy-2'-methylenebutyryl)-D-glucose acyltransferase (lactone-forming), TCEA-b1, tuliposide-converting enzyme

Protein in Tulipa gesneriana: studied in [Kato 2009a, Kato 2009b]; TCEA-B1 (R4X244) (isoform TCEA-b1) [Nomura 2013]; TCEA1 (I4DST8) (isoform TCEA1) [Nomura 2012]; TCEA1 (I4DST8) (cv. White Memories) [Nomura 2018]
Natural substrates and products in Tulipa gesneriana: 1,6-tuliposide D -> tulipalin A + 1-tuliposide A [Nomura 2018]; 6-tuliposide A -> tulipalin A + D-glucose [Nomura 2018]
Substrates and products in Tulipa gesneriana: 4-nitrophenyl acetate -> ? (0.4% of the activity with 6-tuliposide A) [Kato 2009a]; 6-benzoyl-D-glucose -> ? (1.2% of the activity with 6-tuliposide A) [Kato 2009a]; 6-tuliposide A -> tulipalin A + D-glucose [Kato 2009a]; 6-tuliposide B -> tulipalin B + D-glucose (7.8% of the activity with 6-tuliposide A) [Kato 2009a]; 6-tuliposide A -> tulipalin A + D-glucose (i.e. 6-O-(4-hydroxy-2-methylenebutanoyl)-D-glucose; product: i.e. 2-methylenebutanolactone) [Nomura 2013]; 6-tuliposide B -> tulipalin B + D-glucose [Nomura 2013]; 6-tuliposide A -> tulipalin A + D-glucose enzyme accepts 6-tuliposide A to catalyze only the intramolecular transesterification but not the hydrolysis [Nomura 2012]; 6-tuliposide B 8.7% of the activity with 6-tuliposide A; products: tulipalin B + D-glucose [Nomura 2012]; 1,6-tuliposide D -> tulipalin A + 1-tuliposide A (i.e. PosD, the enzyme catalyzes intramolecular transesterification, PosD is a 1,6-diacyl-glucose type of Pos, the enzyme shows 250% activity with PosD compared to 6-PosA, best substrate) [Nomura 2018]; 6-tuliposide A -> tulipalin A + D-glucose (i.e. 6-PosA, a monoacyl-glucose type of Pos, the enzyme catalyzes intramolecular transesterification, high activity) [Nomura 2018]; 6-tuliposide B -> tulipalin B + D-glucose (i.e. 6-PosB, a monoacyl-glucose type of Pos, the enzyme catalyzes intramolecular transesterification, the enzyme shows 4.6% activity with 6-PosB compared to 6-PosA) [Nomura 2018]; 6-tuliposide A (6-PosA) is chemically labile, and they can be spontaneously converted to PaA in neutral to weakly basic conditions in vitro. 1-Tuliposide A (1-PosA) is no substrate [Nomura 2018]; tuliposide F -> (3R)-3-hydroxy-2-methylidenecyclopentan-1-one + 1-tuliposide A (i.e. PosF, the enzyme catalyzes intramolecular transesterification, PosF is a 1,6-diacyl-glucose type of Pos, the enzyme shows 55% activity with PosF compared to 6-PosA, the configuration at the C-3' position of the substrate PosF is S-form) [Nomura 2018]
Inhibitors (-) in Tulipa gesneriana: Ag+ (2 mM, 98.8% inhibition) [Kato 2009a]; Hg2+ (0.2 mM, 99% inhibition) [Kato 2009a]; NaF (2 mM, 91.7% inhibition) [Kato 2009a]; phenylmethylsulfonyl fluoride (2 mM, 86.9% inhibition) [Kato 2009a]; NaF 0.2 mM, 80% inhibition [Nomura 2012]; phenylmethylsulfonyl fluoride 2 mM, 91% inhibition [Nomura 2012]
KM in Tulipa gesneriana: 12 mM for 6-tuliposide A (isoform TCEA-b1, pH not specified in the publication, temperature not specified in the publication) [Nomura 2013]; 96 mM for 6-tuliposide B (isoform TCEA-b1, pH not specified in the publication, temperature not specified in the publication) [Nomura 2013]; Michaelis-Menten kinetics [Nomura 2018]; 2 mM for 1,6-tuliposide D (recombinant enzyme, pH 6.5, 22°C) [Nomura 2018]; 3.2 mM for tuliposide F (recombinant enzyme, pH 6.5, 22°C) [Nomura 2018]; 11 mM for 6-tuliposide A (recombinant enzyme, pH 6.5, 22°C) [Nomura 2018]; 44 mM for 6-tuliposide B (recombinant enzyme, pH 6.5, 22°C) [Nomura 2018]
kcat in Tulipa gesneriana: 610 s-1 for 6-tuliposide B (isoform TCEA-b1, pH not specified in the publication, temperature not specified in the publication) [Nomura 2013]; 1400 s-1 for 6-tuliposide A (isoform TCEA-b1, pH not specified in the publication, temperature not specified in the publication) [Nomura 2013]; 480 s-1 for 6-tuliposide B (recombinant enzyme, pH 6.5, 22°C) [Nomura 2018]; 780 s-1 for tuliposide F (recombinant enzyme, pH 6.5, 22°C) [Nomura 2018]; 3300 s-1 for 1,6-tuliposide D (recombinant enzyme, pH 6.5, 22°C) [Nomura 2018]; 3900 s-1 for 6-tuliposide A (recombinant enzyme, pH 6.5, 22°C) [Nomura 2018]
kcat/KM in Tulipa gesneriana: 6.4 mM-1 s-1 for 6-tuliposide B (isoform TCEA-b1, pH not specified in the publication, temperature not specified in the publication) [Nomura 2013]; 120 mM-1 s-1 for 6-tuliposide A (isoform TCEA-b1, pH not specified in the publication, temperature not specified in the publication) [Nomura 2013]; 11 mM-1 s-1 for 6-tuliposide B (recombinant enzyme, pH 6.5, 22°C) [Nomura 2018]; 240 mM-1 s-1 for tuliposide F (recombinant enzyme, pH 6.5, 22°C) [Nomura 2018]; 350 mM-1 s-1 for 6-tuliposide A (recombinant enzyme, pH 6.5, 22°C) [Nomura 2018]; 1700 mM-1 s-1 for 1,6-tuliposide D (recombinant enzyme, pH 6.5, 22°C) [Nomura 2018]
Specific activity in Tulipa gesneriana: 1210 µmol/min/mg (isoform TCEA-b1, pH not specified in the publication, temperature not specified in the publication) [Nomura 2013]; 79 µmol/min/mg (recombinant enzyme, substrate 6-PosB, pH 6.5, 22°C) [Nomura 2018]; 930 µmol/min/mg (recombinant enzyme, substrate PosF, pH 6.5, 22°C) [Nomura 2018]; 1700 µmol/min/mg (recombinant enzyme, substrate 6-PosA, pH 6.5, 22°C) [Nomura 2018]; 4300 µmol/min/mg (recombinant enzyme, substrate PosD, pH 6.5, 22°C) [Nomura 2018]
Function in Tulipa gesneriana: physiological function (tuliposide A converting enzyme (TCEA) and tuliposide B-converting enzyme (TCEB) catalyze intramolecular transesterification of 6-PosA and 6-PosB to form the corresponding lactones, PaA and PaB, respectively, and D-glucose. 6-PosA and 6-PosB serve as precursors of the corresponding alpha-methylene-gamma-butyrolactones, tulipalins A (PaA) and B (PaB), respectively, which are formed from the acyl group at the C-6 position. The 1alpha- and 1beta-anomers exist for 6-PosA/6-PosB and both anomers serve as substrates for TCEs. TCEA and TCEB catalyze the formation of PaA/1-PosA and PaB/1-PosA from PosD and PosF, respectively, by acting on the 6-acyl group of PosD and PosF. Neither enzyme acts on the 1-acyl group of PosD, PosF, or 1-PosA. Although intact tulip tissues constitutively accumulate large amounts of 6-Pos, biologically active PaA and PaB are far less abundant and are sometimes barely detectable, PaA and PaB are hardly detectable in intact plants. PaA and PaB respectively show antifungal and antibacterial activities, they are considered to be key secondary metabolites in the chemical defense of tulip, while 6-PosA and 6-PosB are considered to be storage forms of PaA and PaB, respectively. Enzyme TCEB shows lower overall activity than enzyme TCEA) [Nomura 2018]
Localisation in Tulipa gesneriana: plastid [Nomura 2013, Nomura 2012]; chloroplast [Nomura 2018]
Source tissue in Tulipa gesneriana: bulb [Kato 2009a, Nomura 2018]; bulb (expression of gene TCEA-b) [Nomura 2013]; gene TCEA1 is transcribed in all tissues except for bulbs [Nomura 2012]; flower [Nomura 2018]; petal [Nomura 2018]
Variants in Tulipa gesneriana: D327N 0.1% of wild-type activity [Nomura 2012]; G152A 0.1% of wild-type activity [Nomura 2012]; G153A 0.01% of wild-type activity [Nomura 2012]; G154A 88% of wild-type activity [Nomura 2012]; H359A 0.001% of wild-type activity [Nomura 2012]; H362A 6% of wild-type activity [Nomura 2012]; S235A 0.01% of wild-type activity [Nomura 2012]
Subunits in Tulipa gesneriana: dimer (2 * 34000, SDS-PAGE) [Kato 2009a, Nomura 2013]; dimer 2 * 39000, SDS-PAGE [Nomura 2012]; homodimer [Nomura 2018]
Molecular weight in Tulipa gesneriana: 34000 Da (2 * 34000, SDS-PAGE) [Kato 2009a, Nomura 2013]; 70200 Da (gel filtration) [Kato 2009a]; 87000 Da (gel filtration) [Nomura 2013]; 39000 2 * 39000, SDS-PAGE [Nomura 2012]; 85400 gel filtration [Nomura 2012]
pH optimum in Tulipa gesneriana: 6.5 [Kato 2009a]; 6.5 (assay at) [Nomura 2018]
Temperature optimum in Tulipa gesneriana: 30 °C [Kato 2009a]; 35 45 [Nomura 2012]; 22 °C (assay at room temperature) [Nomura 2018]
pH stability in Tulipa gesneriana: 6 10 when maintained at room temperature [Nomura 2012]
Cloning in Tulipa gesneriana: TCEA-b genes b1-b7 are higly homologous to each other, with six to seven single-nucleotide polymorphisms [Nomura 2013]; expression in Escherichia coli [Nomura 2012]; gene TgTCEA1, recombinant expression of the wild-type enzyme in Escherichia coli BL21-CodonPlus (DE3)-RIL/pET28a [Nomura 2018]
Purification in Tulipa gesneriana: recombinant wild-type enzyme from Escherichia coli BL21-CodonPlus (DE3)-RIL/pET28a [Nomura 2018]
Application in Tulipa gesneriana: synthesis (facile method of enzyme-mediated conversion of 6-tuliposide to alpha-methylene-gamma-butyrolactone, i.e.tulipalin by use of a tuliposide-converting enzyme for the conversion of 6-tuliposides. 6-Tuliposides are extracted from tulip tissues into the corresponding tulipalins in high yields within 2 h at pH 7.0. The resulting tulipalins are selectively extracted by using several organic solvents) [Kato 2009b]
Names used in Tulipa gesneriana: TCEA-b1 [Nomura 2013]; Pos-converting enzyme [Nomura 2018]; PosA-converting enzyme [Nomura 2018]; TCEA [Nomura 2018]; TgTCEA1 [Nomura 2018]; tuliposide A converting enzyme [Nomura 2018]; tuliposide-converting enzyme [Nomura 2018]
KM (mM) in Tulipa gesneriana: 18 6-tuliposide A pH 6.5, 22°C [Nomura 2012]; 71 6-tuliposide B pH 6.5, 22°C [Nomura 2012]
Specific activity (µmol/min/mg) in Tulipa gesneriana: 2260 pH 6.5, 22°C [Nomura 2012]
Temperature Stability [°C] in Tulipa gesneriana: 45 stable up to, for 30 min [Nomura 2012]
kcat (1/s) in Tulipa gesneriana: 510 6-tuliposide B pH 6.5, 22°C [Nomura 2012]; 2800 6-tuliposide A pH 6.5, 22°C [Nomura 2012]
pH Optimum in Tulipa gesneriana: 6.5 7.5 [Nomura 2012]
kcat/KM (1/mM/s) in Tulipa gesneriana: 7.2 6-tuliposide A pH 6.5, 22°C [Nomura 2012]; 160 6-tuliposide A pH 6.5, 22°C [Nomura 2012]

References:
[Kato 2009a] Kato, Y.; Shoji, K.; Ubukata, M.; Shigetomi, K.; Sato, Y.; Nakajima, N.; Ogita, S. Purification and characterization of a tuliposide-converting enzyme from bulbs of Tulipa gesneriana (2009), Biosci. Biotechnol. Biochem., 73, 1895-1897.
[Nomura 2013] Nomura, T.; Tsuchigami, A.; Ogita, S.; Kato, Y. Molecular diversity of tuliposide A-converting enzyme in the tulip (2013), Biosci. Biotechnol. Biochem., 77, 1042-1048.
[Nomura 2012] Nomura, T.; Ogita, S.; Kato, Y. A novel lactone-forming carboxylesterase: molecular identification of a tuliposide A-converting enzyme in tulip (2012), Plant Physiol., 159, 565-578.
[Kato 2009b] Kato, Y.; Yoshida, H.; Shoji, K.; Sato, Y.; Nakajima, N.; Ogita, S. A facile method for the preparation of alpha-methylene-gamma-butyrolactones from tulip tissues by enzyme-mediated conversion (2009), Tetrahedron Lett., 50, 4751-4753.
[Nomura 2018] Nomura, T.; Ogita, S.; Kato, Y. One-step enzymatic synthesis of 1-tuliposide a using tuliposide-converting enzyme (2018), Appl. Biochem. Biotechnol., 188, 12-28.